# 30S ribosomal protein S13 (rpsM, b3298, UniProt P0A7S9)

Organism: Escherichia coli K-12 MG1655
General function: translation
Specific function: Located at the top of the head of the 30S subunit, it contacts several helices of the 16S rRNA.In the E.coli 70S ribosome in the initiation state (PubMed:12809609) was modeled to contact the 23S rRNA (bridge B1a) and protein L5 of the 50S subunit (bridge B1b), connecting the 2 subunits; bridge B1a is broken in the model with bound EF-G, while the protein-protein contacts between S13 and L5 in B1b change (PubMed:12809609). The 23S rRNA contact site in bridge B1a is modeled to differ in different ribosomal states (PubMed:16272117), contacting alternately S13 or S19. In the two 3.5 angstroms resolved ribosome structures (PubMed:12859903) the contacts between L5, S13 and S19 bridge B1b are different, confirming the dynamic nature of this interaction. Bridge B1a is not visible in the crystallized ribosomes due to 23S rRNA disorder.Contacts the tRNAs in the A and P sites.The C-terminal tail plays a role in the affinity of the 30S P site for different tRNAs.

## Gene Ontology
Function: cytosolic small ribosomal subunit; rRNA binding; structural constituent of ribosome; translation; tRNA binding